S-adenosyl-L-methionine:jasmonate O-methyltransferase
KEGG reaction R05759

[Equation]
S-Adenosyl-L-methionine + (-)-Jasmonic acid <=> S-Adenosyl-L-homocysteine + Methyl jasmonate

[Compounds]
- S-Adenosyl-L-methionine (C00019, C15H22N6O5S)
- S-Adenosyl-L-homocysteine (C00021, C14H20N6O5S)
- (-)-Jasmonic acid (C08491, C12H18O3)
- Methyl jasmonate (C11512, C13H20O3)

[Substrate-product pairs]
- S-Adenosyl-L-methionine / S-Adenosyl-L-homocysteine (RC00003)
- (-)-Jasmonic acid / Methyl jasmonate (RC00460)

[Pathways]
- alpha-Linolenic acid metabolism (map00592)
- Biosynthesis of secondary metabolites (map01110)

[Enzymes]
- jasmonate O-methyltransferase (EC 2.1.1.141)

[Orthologs]
- jasmonate O-methyltransferase (K08241): Arabidopsis JMT

[Cross-references]
- RHEA: 13352
